L-proline biosynthesis in Corynebacterium glutamicum (strain R)

Class: Amino-acid biosynthesis

Sub-pathway: L-glutamate 5-semialdehyde from L-glutamate
Step 2 of 2: Gamma-glutamyl phosphate reductase, gene proA (cgR_2237), UniProt A4QG75, EC 1.2.1.41
  L-glutamate 5-semialdehyde + phosphate + NADP(+) = L-glutamyl 5-phosphate + NADPH + H(+) [RHEA:19541]
  Location: Cytoplasm
  Function: Catalyzes the NADPH-dependent reduction of L-glutamate 5-phosphate into L-glutamate 5-semialdehyde and phosphate. The product spontaneously undergoes cyclization to form 1-pyrroline-5-carboxylate.
  Evidence for the pathway: by sequence model
